SNORD114-31 (Homo sapiens): relations recorded in Comparative Toxicogenomics Database

SNORD114-31 is affected by benzo[a]pyrene [PMID 27901495]; methylisothiazolinone [PMID 31629900].